Caption: The role of lncRNAs in the activation of TGF-β signaling pathway
Paper: LncRNAs and IgA nephropathy: underlying molecular pathways and clinical applications. Mina Alimohammadi, et al. Clin Exp Med. 2025 May 6;25(1). PMC12055897, F4
Pathway figure: LncRNAs and IgA nephropathy: underlying molecular pathways and clinical applications
